Oleic Acid
Cavia, Comparative Toxicogenomics Database, MeSH D019301

Interactions in context:
- Oleic Acid inhibits the reaction [Glucosamine results in increased degradation of APOB protein] (PMID 15618547)
